Organism: Mus musculus

Ligands in cell-cell communication lists:
Adenosine triphosphate: listed by MEBOCOST; metabolite receptor
Calcium: listed by MEBOCOST; metabolite receptor
Dsg2 (Desmoglein-2): listed by NicheNet v1; predicted
Hmgb2 (High mobility group protein B2): listed by NicheNet v1; predicted
myo-Inositol 1,4,5-trisphosphate: listed by MEBOCOST; metabolite receptor

Receptor: Itpr1
Protein name: Inositol 1,4,5-trisphosphate-gated calcium channel ITPR1